Curated chemical-gene interactions, Comparative Toxicogenomics Database (part 2 of 5)
Organism: Mus musculus

- the compound inhibits the reaction [Aflatoxin B1 results in decreased expression of CYP1A2 mRNA] (PMID 35063475)
- the compound inhibits the reaction [Benzo(a)pyrene results in increased activity of CYP1A2 protein] (PMID 18321868)
- the compound inhibits the reaction [Benzo(a)pyrene results in increased expression of CYP1A2 mRNA] (PMID 18321868)
- the compound inhibits the reaction [Benzo(a)pyrene results in increased expression of CYP1A2 protein] (PMID 18321868)
- the compound inhibits the reaction [Acetaminophen results in increased expression of CYP2E1 mRNA] (PMID 30423402)
- the compound inhibits the reaction [Acetaminophen results in increased expression of CYP2E1 protein] (PMID 30423402)
- the compound metabolite inhibits the reaction [Acetaminophen results in increased expression of CYP2E1 mRNA] (PMID 30423402)
- the compound metabolite inhibits the reaction [Acetaminophen results in increased expression of CYP2E1 protein] (PMID 30423402)
- the compound metabolite promotes the reaction [Acetaminophen results in decreased activity of CYP2E1 protein] (PMID 30423402)
- the compound inhibits the reaction [Aflatoxin B1 results in decreased expression of CYP3A11 mRNA] (PMID 35063475)
- the compound inhibits the reaction [[Cadmium Chloride results in increased abundance of Cadmium] which results in decreased expression of DCX protein] (PMID 32735850)
- DIABLO protein results in increased susceptibility to the compound (PMID 17277231)
- the compound inhibits the reaction [bis(2-ethylhexyl) 2,3,4,5-tetrabromophthalate results in increased expression of EIF2AK3 protein] (PMID 34784780)
- the compound inhibits the reaction [Trinitrobenzenesulfonic Acid results in increased expression of EMB mRNA] (PMID 18200517)
- the compound inhibits the reaction [[Ovalbumin co-treated with lipopolysaccharide, Escherichia coli O111 B4] results in increased activity of EPX protein] (PMID 34998855)
- [Dexamethasone co-treated with the compound] inhibits the reaction [[Ovalbumin co-treated with lipopolysaccharide, Escherichia coli O111 B4] results in increased activity of EPX protein] (PMID 34998855)
- the compound inhibits the reaction [Trinitrobenzenesulfonic Acid results in increased expression of FBLN2 mRNA] (PMID 18200517)
- the compound inhibits the reaction [Trinitrobenzenesulfonic Acid results in increased expression of FCGR3A mRNA] (PMID 18200517)
- the compound inhibits the reaction [Trinitrobenzenesulfonic Acid results in increased expression of FN1 mRNA] (PMID 18200517)
- the compound inhibits the reaction [Tobacco Smoke Pollution results in increased phosphorylation of FOS protein] (PMID 26191140)
- the compound inhibits the reaction [Trinitrobenzenesulfonic Acid results in increased expression of FPR3 mRNA] (PMID 18200517)
- the compound inhibits the reaction [Trinitrobenzenesulfonic Acid results in increased expression of FSTL1 mRNA] (PMID 18200517)
- the compound inhibits the reaction [Firemaster BP-6 results in decreased expression of FTH1 protein] (PMID 39934342)
- the compound inhibits the reaction [[sodium arsenite results in increased abundance of Arsenic] which results in increased expression of GATA3 mRNA] (PMID 39750044)
- the compound inhibits the reaction [Aflatoxin B1 results in decreased expression of GCLC mRNA] (PMID 35063475)
- the compound inhibits the reaction [Cadmium Chloride results in decreased expression of GCLC mRNA] (PMID 31650475)
- the compound inhibits the reaction [Cadmium Chloride results in decreased expression of GCLC protein] (PMID 31650475)
- the compound inhibits the reaction [deoxynivalenol results in decreased expression of GCLC mRNA] (PMID 35817260)
- the compound promotes the reaction [sodium arsenite results in increased expression of GCLC protein] (PMID 34272803, 38141737)
- NFE2L2 gene mutant form inhibits the reaction [the compound results in increased expression of GCLC mRNA] (PMID 29571711)
- the compound promotes the reaction [sodium arsenite results in increased expression of GCLM mRNA] (PMID 34272803)
- the compound inhibits the reaction [Trinitrobenzenesulfonic Acid results in increased expression of GDA mRNA] (PMID 18200517)
- the compound inhibits the reaction [Cuprizone results in increased expression of GFAP protein] (PMID 39586379)
- the compound inhibits the reaction [Lipopolysaccharides results in increased expression of GFAP protein] (PMID 39586379)
- the compound inhibits the reaction [Trinitrobenzenesulfonic Acid results in increased expression of GGTA1 mRNA] (PMID 18200517)
- the compound inhibits the reaction [Trinitrobenzenesulfonic Acid results in decreased expression of GOT1L1 mRNA] (PMID 18200517)
- the compound inhibits the reaction [Dietary Fats results in increased expression of GPAM mRNA] (PMID 19297423)
- the compound inhibits the reaction [Aflatoxin B1 results in increased activity of GPT protein] (PMID 35063475)
- the compound inhibits the reaction [bisphenol A results in increased activity of GPT protein] (PMID 37701206)
- the compound inhibits the reaction [Chloranil results in increased activity of GPT protein] (PMID 25123790)
- the compound inhibits the reaction [Firemaster BP-6 results in increased expression of GPT protein] (PMID 39934342)
- the compound metabolite inhibits the reaction [Acetaminophen results in increased expression of GPT protein] (PMID 30423402)
- the compound inhibits the reaction [Atrazine results in decreased activity of GPX1 protein] (PMID 38301994)
- the compound inhibits the reaction [Cadmium Chloride results in decreased expression of GPX1 mRNA] (PMID 31650475)
- the compound inhibits the reaction [Cadmium Chloride results in decreased expression of GPX1 protein] (PMID 31650475)
- the compound inhibits the reaction [sodium arsenite results in decreased expression of GPX1 mRNA] (PMID 30934151)
- the compound inhibits the reaction [Firemaster BP-6 results in decreased expression of GPX4 protein] (PMID 39934342)
- the compound inhibits the reaction [Trinitrobenzenesulfonic Acid results in increased expression of GRB10 mRNA] (PMID 18200517)
- the compound inhibits the reaction [Trinitrobenzenesulfonic Acid results in increased expression of GREM1 mRNA] (PMID 18200517)
- the compound inhibits the reaction [Aflatoxin B1 results in increased expression of GSDMD mRNA] (PMID 35063475)
- the compound inhibits the reaction [Aflatoxin B1 results in increased expression of GSDMD protein] (PMID 35063475)
- the compound inhibits the reaction [Atrazine results in increased expression of GSDMD mRNA] (PMID 38301994)
- the compound inhibits the reaction [Atrazine results in increased expression of GSDMD protein] (PMID 38301994)
- [Dexamethasone co-treated with the compound] inhibits the reaction [[Ovalbumin co-treated with lipopolysaccharide, Escherichia coli O111 B4] results in increased expression of GSDMD protein] (PMID 34998855)
- the compound inhibits the reaction [Trinitrobenzenesulfonic Acid results in decreased expression of GSN mRNA] (PMID 18200517)
- [the compound co-treated with Resveratrol] inhibits the reaction [Benzo(a)pyrene results in decreased activity of GSR protein] (PMID 25632966)
- the compound inhibits the reaction [sodium arsenite results in decreased expression of GSR] (PMID 20593964)
- the compound inhibits the reaction [Aflatoxin B1 results in decreased expression of GSS mRNA] (PMID 35063475)
- the compound promotes the reaction [sodium arsenite results in increased expression of GSTO1 mRNA] (PMID 34272803)
- the compound inhibits the reaction [Alcohols results in increased expression of HAND1 mRNA] (PMID 24857828)
- the compound inhibits the reaction [Alcohols results in increased expression of HAND2 mRNA] (PMID 24857828)
- the compound inhibits the reaction [Trinitrobenzenesulfonic Acid results in increased expression of HEBP2 mRNA] (PMID 18200517)
- [1,2-Dimethylhydrazine co-treated with the compound] results in increased expression of HES1 mRNA (PMID 22982865)
- the compound inhibits the reaction [bisphenol A results in increased expression of HMGCR protein] (PMID 37701206)
- Acetylcysteine inhibits the reaction [[the compound co-treated with piperine] results in increased expression of HMOX1 protein] (PMID 23942037)
- [chromium mesoporphyrin inhibits the reaction [the compound inhibits the reaction [Lipopolysaccharides results in increased expression of ICAM1 protein]]] which results in increased expression of HMOX1 protein (PMID 17973899)
- [the compound co-treated with Chloranil] results in increased expression of HMOX1 protein (PMID 25123790)
- [the compound co-treated with piperine] results in increased expression of HMOX1 mRNA (PMID 23942037)
- [the compound co-treated with piperine] results in increased expression of HMOX1 protein (PMID 23942037)
- the compound inhibits the reaction [1-Methyl-4-phenylpyridinium results in decreased expression of HMOX1 protein] (PMID 31187328)
- the compound inhibits the reaction [Aflatoxin B1 results in decreased expression of HMOX1 mRNA] (PMID 35063475)
- the compound inhibits the reaction [deoxynivalenol results in decreased expression of HMOX1 mRNA] (PMID 35817260)
- [the compound inhibits the reaction [Lipopolysaccharides results in increased expression of ICAM1 protein]] which results in increased expression of HMOX1 protein (PMID 17973899)
- the compound promotes the reaction [lipopolysaccharide, Escherichia coli O111 B4 results in increased expression of HMOX1 mRNA] (PMID 25387343)
- the compound promotes the reaction [lipopolysaccharide, Escherichia coli O111 B4 results in increased expression of HMOX1 protein] (PMID 25387343)
- the compound promotes the reaction [sodium arsenite results in increased expression of HMOX1 protein] (PMID 34272803, 38141737)
- the compound results in increased expression of and results in increased activity of HMOX1 protein (PMID 19177192)
- KEAP1 protein inhibits the reaction [the compound results in increased expression of HMOX1 mRNA] (PMID 17535857)
- linderalactone promotes the reaction [[Lipopolysaccharides co-treated with the compound] results in increased expression of HMOX1 protein] (PMID 37741124)
- [Lipopolysaccharides co-treated with the compound] results in increased expression of HMOX1 protein (PMID 37741124)
- NFE2L2 gene mutant form affects the reaction [the compound promotes the reaction [lipopolysaccharide, Escherichia coli O111 B4 results in increased expression of HMOX1 protein]] (PMID 25387343)
- NFE2L2 gene mutant form inhibits the reaction [the compound promotes the reaction [lipopolysaccharide, Escherichia coli O111 B4 results in increased expression of HMOX1 mRNA]] (PMID 25387343)
- NFE2L2 gene mutant form inhibits the reaction [the compound results in increased expression of HMOX1 mRNA] (PMID 29571711)
- NFE2L2 gene mutant form inhibits the reaction [the compound results in increased expression of HMOX1 protein] (PMID 29571711)
- NFE2L2 protein affects the reaction [the compound results in increased expression of HMOX1 mRNA] (PMID 17535857)
- Wortmannin inhibits the reaction [the compound results in increased expression of HMOX1 mRNA] (PMID 17535857)
- Wortmannin inhibits the reaction [the compound results in increased expression of HMOX1 protein] (PMID 17535857)
- the compound inhibits the reaction [bis(2-ethylhexyl) 2,3,4,5-tetrabromophthalate results in increased expression of HSPA5 protein] (PMID 34784780)
- the compound inhibits the reaction [Trinitrobenzenesulfonic Acid results in increased expression of HSPB7 mRNA] (PMID 18200517)
- chromium mesoporphyrin inhibits the reaction [the compound inhibits the reaction [Lipopolysaccharides results in increased expression of ICAM1 protein]] (PMID 17973899)
- the compound analog inhibits the reaction [Streptozocin results in increased expression of ICAM1 mRNA] (PMID 28700904)
- [the compound co-treated with Gemcitabine] results in decreased expression of ICAM1 protein (PMID 17440100)
- the compound inhibits the reaction [Lipopolysaccharides results in increased expression of ICAM1 protein] (PMID 17973899)
- the compound inhibits the reaction [Streptozocin results in increased expression of ICAM1 mRNA] (PMID 28700904)
- the compound inhibits the reaction [Trinitrobenzenesulfonic Acid results in increased expression of ICAM1 mRNA] (PMID 18200517)
- [the compound co-treated with piperine] inhibits the reaction [IFNG protein results in increased abundance of Nitrites] (PMID 23942037)
- the compound inhibits the reaction [[Lipopolysaccharides co-treated with IFNG protein] results in increased expression of IL1B mRNA] (PMID 34470535)
- the compound inhibits the reaction [[Lipopolysaccharides co-treated with IFNG protein] results in increased expression of IL1B protein] (PMID 34470535)
- the compound inhibits the reaction [[Lipopolysaccharides co-treated with IFNG protein] results in increased expression of TNF mRNA] (PMID 34470535)
- the compound inhibits the reaction [[Lipopolysaccharides co-treated with IFNG protein] results in increased expression of TNF protein] (PMID 34470535)
- the compound inhibits the reaction [sodium arsenite affects the expression of IFNG mRNA] (PMID 34272803)
- tin protoporphyrin IX inhibits the reaction [[the compound co-treated with piperine] inhibits the reaction [IFNG protein results in increased abundance of Nitrites]] (PMID 23942037)
- the compound inhibits the reaction [Trinitrobenzenesulfonic Acid results in increased expression of IGF1 mRNA] (PMID 18200517)
- the compound inhibits the reaction [Trinitrobenzenesulfonic Acid results in increased expression of IGFBP4 mRNA] (PMID 18200517)
- the compound inhibits the reaction [Trinitrobenzenesulfonic Acid results in increased expression of IGFBP5 mRNA] (PMID 18200517)
- the compound inhibits the reaction [Lipopolysaccharides results in increased phosphorylation of IKBKB protein] (PMID 20054000)
- the compound inhibits the reaction [Cisplatin results in decreased expression of IL10 protein] (PMID 36178099)
- the compound inhibits the reaction [Cuprizone results in decreased expression of IL10] (PMID 39586379)
- the compound inhibits the reaction [Bleomycin results in increased expression of IL17A mRNA] (PMID 35716765)
- the compound inhibits the reaction [Cisplatin results in increased expression of IL17A protein] (PMID 36178099)
- the compound inhibits the reaction [[Ovalbumin co-treated with lipopolysaccharide, Escherichia coli O111 B4] results in increased expression of IL17A protein] (PMID 34998855)
- the compound inhibits the reaction [[sodium arsenite results in increased abundance of Arsenic] which results in decreased expression of IL17A mRNA] (PMID 39750044)
- the compound inhibits the reaction [Aflatoxin B1 results in increased expression of IL18 mRNA] (PMID 35063475)
- the compound inhibits the reaction [Aflatoxin B1 results in increased secretion of IL18 protein] (PMID 35063475)
- the compound inhibits the reaction [Atrazine results in increased expression of IL18 mRNA] (PMID 38301994)
- the compound inhibits the reaction [Atrazine results in increased expression of IL18 protein] (PMID 38301994)
- the compound inhibits the reaction [IL1A protein results in increased expression of TNFSF11 protein] (PMID 18719352)
- the compound analog inhibits the reaction [Lipopolysaccharides results in increased expression of IL1B protein] (PMID 36156276)
- the compound inhibits the reaction [Aflatoxin B1 results in increased expression of IL1B mRNA] (PMID 35063475)
- the compound inhibits the reaction [Aflatoxin B1 results in increased secretion of IL1B protein] (PMID 35063475)
- the compound inhibits the reaction [Atrazine results in increased expression of IL1B mRNA] (PMID 38301994)
- the compound inhibits the reaction [Chloranil results in increased expression of IL1B protein] (PMID 25123790)
- the compound inhibits the reaction [Cisplatin results in increased expression of IL1B protein] (PMID 36178099)
- the compound inhibits the reaction [deoxynivalenol results in increased expression of IL1B mRNA] (PMID 35817260)
- the compound inhibits the reaction [Dibutyl Phthalate results in increased expression of IL1B protein] (PMID 31712109)
- the compound inhibits the reaction [IL1B protein results in increased expression of MMP1 mRNA] (PMID 30098273)
- the compound inhibits the reaction [Lipopolysaccharides results in increased expression of IL1B mRNA] (PMID 20712904)
- the compound inhibits the reaction [Lipopolysaccharides results in increased secretion of IL1B protein] (PMID 38056805)
- the compound inhibits the reaction [[Ovalbumin co-treated with lipopolysaccharide, Escherichia coli O111 B4] results in increased expression of IL1B mRNA] (PMID 34998855)
- the compound inhibits the reaction [[Ovalbumin co-treated with lipopolysaccharide, Escherichia coli O111 B4] results in increased expression of IL1B protein] (PMID 34998855)
- the compound inhibits the reaction [sodium arsenite results in increased expression of IL1B mRNA] (PMID 34272803)
- the compound inhibits the reaction [TNF protein results in increased expression of IL1B mRNA] (PMID 18549505)
- the compound inhibits the reaction [Trinitrobenzenesulfonic Acid results in increased expression of IL1B mRNA] (PMID 18200517)
- [Dexamethasone co-treated with the compound] inhibits the reaction [[Ovalbumin co-treated with lipopolysaccharide, Escherichia coli O111 B4] results in increased expression of IL1B mRNA] (PMID 34998855)
- [Dexamethasone co-treated with the compound] inhibits the reaction [[Ovalbumin co-treated with lipopolysaccharide, Escherichia coli O111 B4] results in increased expression of IL1B protein] (PMID 34998855)
- NFE2L2 gene mutant form inhibits the reaction [the compound results in decreased expression of IL1B mRNA] (PMID 29571711)
- the compound inhibits the reaction [Cisplatin results in increased expression of IL1RL1 protein] (PMID 36178099)
- the compound results in decreased expression of and results in decreased secretion of IL2 protein (PMID 19761891)
- the compound inhibits the reaction [Cisplatin results in increased expression of IL23A protein] (PMID 36178099)
- the compound inhibits the reaction [[sodium arsenite results in increased abundance of Arsenic] which results in increased expression of IL4 mRNA] (PMID 39750044)
- the compound inhibits the reaction [[Ovalbumin co-treated with lipopolysaccharide, Escherichia coli O111 B4] results in increased expression of IL5 protein] (PMID 34998855)
- [Dexamethasone co-treated with the compound] inhibits the reaction [[Ovalbumin co-treated with lipopolysaccharide, Escherichia coli O111 B4] results in increased expression of IL5 protein] (PMID 34998855)
- the compound analog inhibits the reaction [Streptozocin results in increased expression of IL6 mRNA] (PMID 28700904)
- [the compound co-treated with Niacin co-treated with ZM 241385] inhibits the reaction [Rotenone results in increased expression of IL6 protein] (PMID 31820278)
- the compound inhibits the reaction [Bleomycin results in increased expression of IL6 mRNA] (PMID 35716765)
- the compound inhibits the reaction [Bleomycin results in increased expression of IL6 protein] (PMID 35716765)
- the compound inhibits the reaction [Chloranil results in increased expression of IL6 protein] (PMID 25123790)
- the compound inhibits the reaction [Cuprizone results in increased expression of IL6] (PMID 39586379)
- the compound inhibits the reaction [deoxynivalenol results in increased expression of IL6 mRNA] (PMID 35817260)
- the compound inhibits the reaction [lipopolysaccharide, Escherichia coli O111 B4 results in increased expression of IL6 mRNA] (PMID 25387343)
- the compound inhibits the reaction [Lipopolysaccharides results in increased expression of IL6 mRNA] (PMID 20712904, 21811692)
- the compound inhibits the reaction [Lipopolysaccharides results in increased expression of IL6 protein] (PMID 28063877)
- the compound inhibits the reaction [Lipopolysaccharides results in increased secretion of IL6 protein] (PMID 21811692, 38056805)
- the compound inhibits the reaction [Rotenone results in increased expression of IL6 protein] (PMID 31820278)
- the compound inhibits the reaction [sodium arsenite affects the expression of IL6 mRNA] (PMID 34272803)
- the compound inhibits the reaction [Streptozocin results in increased expression of IL6 mRNA] (PMID 28700904)
- the compound inhibits the reaction [TNF protein results in increased expression of IL6 mRNA] (PMID 18549505)
- the compound inhibits the reaction [Trinitrobenzenesulfonic Acid results in increased expression of IL6 mRNA] (PMID 18200517)
- NFE2L2 gene mutant form inhibits the reaction [the compound results in decreased expression of IL6 mRNA] (PMID 29571711)
- the compound inhibits the reaction [butylbenzyl phthalate promotes the reaction [[INS protein co-treated with Dexamethasone co-treated with 1-Methyl-3-isobutylxanthine] results in increased abundance of Triglycerides]] (PMID 28595985)
- the compound inhibits the reaction [butylbenzyl phthalate promotes the reaction [[INS protein co-treated with Dexamethasone co-treated with 1-Methyl-3-isobutylxanthine] results in increased expression of PPARG mRNA]] (PMID 28595985)
- the compound inhibits the reaction [butylbenzyl phthalate promotes the reaction [[INS protein co-treated with Dexamethasone co-treated with 1-Methyl-3-isobutylxanthine] results in increased expression of TNF mRNA]] (PMID 28595985)
- the compound inhibits the reaction [[INS protein co-treated with Dexamethasone co-treated with 1-Methyl-3-isobutylxanthine] results in increased abundance of Triglycerides] (PMID 28595985)
- the compound inhibits the reaction [[INS protein co-treated with Dexamethasone co-treated with 1-Methyl-3-isobutylxanthine] results in increased expression of PPARG mRNA] (PMID 28595985)
- the compound inhibits the reaction [[INS protein co-treated with Dexamethasone co-treated with 1-Methyl-3-isobutylxanthine] results in increased expression of TNF mRNA] (PMID 28595985)
- the compound inhibits the reaction [Dietary Fats results in increased expression of INS1 protein] (PMID 27208389)
- the compound inhibits the reaction [Lipopolysaccharides results in increased degradation of IRAK1 protein] (PMID 16678799)
- the compound inhibits the reaction [[Lipopolysaccharides binds to TLR4 protein] which results in increased activity of IRF3 protein] (PMID 16678799)
- the compound inhibits the reaction [Lipopolysaccharides results in increased activity of IRF3 protein] (PMID 16678799)
- the compound inhibits the reaction [Trinitrobenzenesulfonic Acid results in increased expression of ITM2A mRNA] (PMID 18200517)
- the compound inhibits the reaction [[sodium arsenite results in increased abundance of Arsenic] which results in increased phosphorylation of JAK2 protein] (PMID 39750044)
- the compound inhibits the reaction [Bleomycin results in increased phosphorylation of JUN protein] (PMID 35716765)
- the compound inhibits the reaction [Cisplatin results in increased phosphorylation of JUN protein] (PMID 36178099)
- the compound inhibits the reaction [sodium arsenite results in increased phosphorylation of JUN protein] (PMID 11035063)
- the compound inhibits the reaction [Tobacco Smoke Pollution results in increased phosphorylation of JUN protein] (PMID 26191140)
- the compound inhibits the reaction [Dietary Fats results in increased expression of KDR mRNA] (PMID 19297423)
- the compound inhibits the reaction [Aflatoxin B1 results in decreased expression of KEAP1 mRNA] (PMID 35063475)
- the compound inhibits the reaction [Aflatoxin B1 results in decreased expression of KEAP1 protein] (PMID 35063475)
- the compound affects the reaction [KRAS protein affects the localization of TRP53 protein] (PMID 21519798)
- the compound inhibits the reaction [KRAS protein results in decreased expression of XPO1 protein] (PMID 21519798)
- the compound inhibits the reaction [Trinitrobenzenesulfonic Acid results in increased expression of LBP mRNA] (PMID 18200517)
- the compound inhibits the reaction [Trinitrobenzenesulfonic Acid results in increased expression of LCN2 mRNA] (PMID 18200517)
- the compound inhibits the reaction [Trinitrobenzenesulfonic Acid results in increased expression of LCP1 mRNA] (PMID 18200517)
- the compound inhibits the reaction [Trinitrobenzenesulfonic Acid results in increased expression of LGMN mRNA] (PMID 18200517)
- the compound inhibits the reaction [Trinitrobenzenesulfonic Acid results in increased expression of LILRB3 mRNA] (PMID 18200517)
- the compound inhibits the reaction [Trinitrobenzenesulfonic Acid results in increased expression of LOX mRNA] (PMID 18200517)
- the compound inhibits the reaction [Trinitrobenzenesulfonic Acid results in increased expression of LYZ mRNA] (PMID 18200517)
- the compound inhibits the reaction [Trinitrobenzenesulfonic Acid results in increased expression of MADCAM1 mRNA] (PMID 18200517)
- the compound inhibits the reaction [Trinitrobenzenesulfonic Acid results in decreased expression of MAOA mRNA] (PMID 18200517)
- the compound promotes the reaction [sodium arsenite results in increased lipidation of and results in increased localization of MAP1LC3A protein] (PMID 38141737)
- the compound promotes the reaction [sodium arsenite results in increased lipidation of and results in increased localization of MAP1LC3B protein] (PMID 38141737)
- the compound inhibits the reaction [Cisplatin results in increased phosphorylation of MAP3K5 protein] (PMID 36178099)
- [the compound binds to 4-bis(2-chloroethyl)aminobenzaldehyde] inhibits the reaction [Lipopolysaccharides results in increased phosphorylation of MAPK1 protein] (PMID 33617879)
- the compound inhibits the reaction [Acrylamide results in increased phosphorylation of MAPK1 protein] (PMID 31081568)
- the compound inhibits the reaction [Benzo(a)pyrene results in increased phosphorylation of MAPK1 protein] (PMID 18321868)
- the compound inhibits the reaction [sodium arsenite results in increased phosphorylation of MAPK1 protein] (PMID 11035063, 34272803, 38141737)
- the compound inhibits the reaction [Tobacco Smoke Pollution results in increased phosphorylation of MAPK1 protein] (PMID 26191140)
- [piperlongumine co-treated with the compound] results in decreased activity of MAPK1 protein (PMID 19501152)
- the compound inhibits the reaction [sodium arsenite results in increased phosphorylation of MAPK11 protein] (PMID 38141737)
- the compound inhibits the reaction [sodium arsenite results in increased phosphorylation of MAPK12 protein] (PMID 38141737)

Compound: Curcumin (MeSH D003474)
